Class: protein

Members:
Plasmodium falciparum non-SERCA-type Ca2+ -transporting P-ATPase
Plasmodium falciparum V-type proton ATPase subunit D
Plasmodium falciparum cyclic amine resistance locus protein
Plasmodium falciparum hexose transporter
Plasmodium falciparum Niemann-Pick type C1-related protein

Target family: Transporters (Plasmodium spp.)